SynGO synapse annotation of Gipc1
GO-CAM causal activity model. Organism: Rattus norvegicus.
Rationale: Figure 2 shows immuno-EM on GIPC1 in rodent hippocampus, which is found both in the pre- and post-synapse. Fig2c shows clear immunoreactivity by light microscopy in wild type which is not present in the Gipc1 null, indicating that the antibody is specific. Fig 2f and g show immunoreactivity in the presynapse by DAB and immunogold methods respectively. Panels e and h show immunoreactivity in the postsynaptic compartment with the same two methods.. Experimental description: The immuno-EM was done on rat and mouse (M&M "Adult male mice or Sprague-Dawley rats were anesthetized, perfused, and processed for light or electron microscopy as described previously") the panels in Fig2 e-i are not further specified "Ultrastructural analysis of GIPC1 in adult rodent hippocampus." 8/7/2017 Pim - The lack of species information in Fig.2e-i is problematic. I have contacted the authors ([e-mail address]; email dd 8/7/2017) for additional information. Answer: "For Fig.2 the species of the tissues used in panels e-i, Images (e, f, g, h) are rat. Image (i) is mouse." I have made annotation to rat species.

Annotated activities:
1. activity of Gipc1 [electron microscopy, immunodetection assay: PMID 16819522]
   occurs in: presynapse (part of Schaffer collateral - CA1 synapse) [PMID 16819522]

Gene products: Gipc1